Pathway figure: Therapeutic Strategies to Overcome Acquired Resistance to BRAF or MEK Inhibitors in BRAF Mutant Cancers
Paper: Potential Therapeutic Strategies to Overcome Acquired Resistance to BRAF or MEK Inhibitors in BRAF Mutant Cancers. Ryan B. Corcoran, et al. Oncotarget. 2011 Apr;2(4):336-346. PMC3248170, Figure 1
Candidate Homo sapiens genes, from OCR of the figure and alias matching: KRAS, PDGFRB, IGF1R, BRAF, ARAF

Caption: A schematic of the RAF-MEK-ERK signaling pathway is shown with BRAF in red. Alterations of signaling pathway components leading to resistance to BRAF or MEK inhibitors are indicated by number. Resistance mechanisms classified as ERK-dependent are shown in the left panel, and mechanisms classified as ERK-independent are shown in the right panel.
